Pathway figure: Main branches of the kynurenine pathway
Paper: Putative Neuroprotective and Neurotoxic Kynurenine Pathway Metabolites Are Associated with Hippocampal and Amygdalar Volumes in Subjects with Major Depressive Disorder. Jonathan Savitz, et al. Neuropsychopharmacology. 2015 Jan;40(2):463-471. PMC4443961, F1

Caption: Main branches of the kynurenine pathway. Each box represents a metabolite resulting from the oxidation of tryptophan. Putative neurotoxic metabolites are colored red whereas KA, which is putatively neuroprotective, is colored green. The black italicized text shows the enzymes that catalyze each step in the metabolic pathway. The blue and red stars indicate that the metabolite is able to cross the blood–brain barrier. The effects on NMDA receptor activity listed for some metabolites have been established in vitro, but the extent to which the metabolite concentrations achieve sufficiently high levels in vivo to impact the function of this receptor system remains unclear. NMDA, N-methyl-D-aspartate glutamate receptor. A full text version of this figure is available at Neuropsychopharmacology Journal online.
